# cyclin dependent kinase 13
Class: enzyme
Family: CRK7 subfamily
Genes: human CDK13; mouse Cdk13; rat Cdk13

Ligands:
- CDK12 inhibitor 2 (inhibitor, inhibition, selective; pIC50 8.0; human; PMID 30067358)
- YJZ5118 (inhibitor, inhibition; pIC50 7.6; human; PMID 40080446)